MNXR162847: Triacylglycerol acylhydrolase (16:1(9Z)/16:0/16:0)

Reaction: hexadecanoate + 1,2-Diacyl-sn-glycerol(16:1(9Z)/16:0) = Triacylglycerol (16:1(9Z)/16:0/16:0) + H2O
Not balanced or not checked.

The same reaction in each source database:
- BiGG TAGAH_HDE_PALM_PALM_c (Triacylglycerol acylhydrolase (16:1(9Z)/16:0/16:0)): H+ + Hexadecanoate (n-C16:0) + 1,2-Diacyl-sn-glycerol(16:1(9Z)/16:0) = H2O H2O + Triacylglycerol (16:1(9Z)/16:0/16:0)
